low density lipoprotein triglyceride
Homo sapiens, Comparative Toxicogenomics Database, MeSH C032607

Effects on cell and tissue processes:
- 6-hydroxy-2,5,7,8-tetramethylchroman-2-carboxylic acid inhibits the reaction [low density lipoprotein triglyceride results in increased cell death], in Macrophages, Cells, Cultured (PMID 16895798)
- [diethyl maleate co-treated with Buthionine Sulfoximine co-treated with low density lipoprotein triglyceride] results in increased cell death, in Macrophages, Cells, Cultured (PMID 16895798)
- glutathione diethyl ester inhibits the reaction [low density lipoprotein triglyceride results in increased cell death], in Macrophages, Cells, Cultured (PMID 16895798)
- [low density lipoprotein triglyceride co-treated with GLRX protein] affects cell death, in Macrophages, Cells, Cultured (PMID 16895798)
- low density lipoprotein triglyceride results in increased cell death, in Macrophages, Cells, Cultured (PMID 16895798)
